Steroid metabolism in Pongo abelii (Sumatran orangutan) (Pongo pygmaeus abelii)

Class: Steroid metabolism

Member: Aldo-keto reductase family 1 member C1, gene AKR1C1, UniProt Q5REQ0, EC 1.1.1.-, 1.1.1.112, 1.1.1.209, 1.1.1.210, 1.1.1.357, 1.1.1.51, 1.1.1.53, 1.1.1.62, 1.3.1.20, 1.1.1.149, 1.1.1.270
  a 3-oxosteroid + NADPH + H(+) => a 3alpha-hydroxysteroid + NADP(+) [RHEA:34783]
  a 3-oxosteroid + NADPH + H(+) => a 3beta-hydroxysteroid + NADP(+) [RHEA:34787]
  a 17-oxo steroid + NADPH + H(+) => a 17beta-hydroxy steroid + NADP(+) [RHEA:69284]
  progesterone + NADPH + H(+) => (20S)-hydroxypregn-4-en-3-one + NADP(+) [RHEA:42112]
  17alpha-hydroxyprogesterone + NADPH + H(+) => (17R,20S)-17,20-dihydroxypregn-4-en-3-one + NADP(+) [RHEA:15857]
  3beta-hydroxy-5beta-pregnane-20-one + NADPH + H(+) => 3beta,20alpha-dihydroxy-5beta-pregnane + NADP(+) [RHEA:65496]
  5alpha-pregnane-3,20-dione + NADPH + H(+) => 3alpha-hydroxy-5alpha-pregnan-20-one + NADP(+) [RHEA:84155]
  3alpha-hydroxy-5alpha-pregnan-20-one + NADPH + H(+) => 3alpha,20alpha-dihydroxy-5alpha-pregnane + NADP(+) [RHEA:84159]
  5alpha-pregnane-3,20-dione + NADPH + H(+) => 20alpha-hydroxy-5alpha-pregnane-3-one + NADP(+) [RHEA:84163]
  20alpha-hydroxy-5alpha-pregnane-3-one + NADPH + H(+) => 3alpha,20alpha-dihydroxy-5alpha-pregnane + NADP(+) [RHEA:84187]
  5beta-pregnan-3,20-dione + NADPH + H(+) => 3alpha-hydroxy-5beta-pregnan-20-one + NADP(+) [RHEA:69016]
  3alpha-hydroxy-5beta-pregnan-20-one + NADPH + H(+) => 3alpha,20alpha-dihydroxy-5beta-pregnane + NADP(+) [RHEA:84175]
  5beta-pregnan-3,20-dione + NADPH + H(+) => 20alpha-hydroxy-5beta-pregnan-3-one + NADP(+) [RHEA:42168]
  20alpha-hydroxy-5beta-pregnan-3-one + NADPH + H(+) => 3alpha,20alpha-dihydroxy-5beta-pregnane + NADP(+) [RHEA:84183]
  5beta-pregnan-3,20-dione + NADPH + H(+) => 3beta-hydroxy-5beta-pregnane-20-one + NADP(+) [RHEA:22944]
  5alpha-dihydrodeoxycorticosterone + NADPH + H(+) => 3alpha,21-dihydroxy-5alpha-pregnane-20-one + NADP(+) [RHEA:84143]
  17beta-hydroxy-5alpha-androstan-3-one + NADPH + H(+) => 5alpha-androstane-3alpha,17beta-diol + NADP(+) [RHEA:42116]
  17beta-hydroxy-5alpha-androstan-3-one + NADPH + H(+) => 5alpha-androstane-3beta,17beta-diol + NADP(+) [RHEA:16297]
  5alpha-androstan-3,17-dione + NADPH + H(+) => 17beta-hydroxy-5alpha-androstan-3-one + NADP(+) [RHEA:42120]
  androst-4-ene-3,17-dione + NADPH + H(+) => testosterone + NADP(+) [RHEA:14981]
  androsterone + NADPH + H(+) => 5alpha-androstane-3alpha,17beta-diol + NADP(+) [RHEA:42156]
  estrone + NADPH + H(+) => 17beta-estradiol + NADP(+) [RHEA:24616]
  5alpha-androstan-3,17-dione + NADPH + H(+) => androsterone + NADP(+) [RHEA:20377]
  5alpha-dihydrotestosterone sulfate + NADPH + H(+) => (3beta,5alpha,17beta)-3-hydroxyandrostan-17-yl sulfate + NADP(+) [RHEA:53120]
  5alpha-dihydrotestosterone 17-O-(beta-D-glucuronate) + NADPH + H(+) => 3beta-hydroxy-5alpha-androstane 17-O-(beta-D-glucuronate) + NADP(+) [RHEA:85523]
  (1R,2R)-1,2-dihydrobenzene-1,2-diol + NADP(+) = catechol + NADPH + H(+) [RHEA:16729]
  (S)-indan-1-ol + NADP(+) = indan-1-one + NADPH + H(+) [RHEA:16321]
  5alpha-androstane-3alpha,17beta-diol + NAD(+) = androsterone + NADH + H(+) [RHEA:42124]
  5alpha-androstane-3alpha,17beta-diol + NAD(+) = 17beta-hydroxy-5alpha-androstan-3-one + NADH + H(+) [RHEA:42004]
  17beta-estradiol + NAD(+) = estrone + NADH + H(+) [RHEA:24612]
  (17R,20S)-17,20-dihydroxypregn-4-en-3-one + NAD(+) = 17alpha-hydroxyprogesterone + NADH + H(+) [RHEA:15853]
  (20S)-hydroxypregn-4-en-3-one + NAD(+) = progesterone + NADH + H(+) [RHEA:42108]
  (S)-indan-1-ol + NAD(+) = indan-1-one + NADH + H(+) [RHEA:16317]
  Location: Cytoplasm, cytosol
  Function: Cytosolic aldo-keto reductase that catalyzes NADPH-dependent reduction of ketosteroids to hydroxysteroids. Displays broad substrate specificity with distinct positional and stereochemistry, primarily generating 20alpha-hydroxysteroids, but also 3alpha/beta- and 17beta-hydroxysteroids. Involved in neurosteroid metabolism. Reduces 5alpha-dihydrodeoxycorticosterone (5-alpha-DHDOC) to neuroactive steroid 3alpha,5alpha-tetrahydrodeoxycorticosterone (3alpha,5alpha-THDOC) known to alter neural excitability via allosteric activation of gamma-aminobutyric acid type A (GABAAR) receptors. Inactivates 3alpha-hydroxy-5alpha-pregnan-20-one (3alpha,5alpha-THP) into less potent neurosteroid 3alpha,20alpha-dihydroxy-5alpha-pregnane. In androgen catabolism, may predominantly act as a phase I enzyme by introducing a hydroxyl group prior to conjugation. It can nevertheless participate in the alternative phase II pathway by directly reducing sulfate- or glucuronide-conjugated androgens. Catalyzes the reduction of progesterone to less potent progestogen (20S)-hydroxypregn-4-en-3-one likely regulating ligand availability for progesterone receptors. In vitro can efficiently catalyze bidirectional conversion between ketosteroids and hydroxysteroids using NADPH/NADP(+) or NADH/NAD(+) as cofactors. In vivo however, the reductase activity prevails since the major reducing cofactor NADPH inhibits NAD(+)-dependent oxidase activity.
  Evidence for the pathway: by similarity
Member: Carbohydrate sulfotransferase 10, gene CHST10, UniProt Q5RBZ6, EC 2.8.2.-
  3-O-{beta-D-GlcA-(1->[3)-alpha-D-Xyl-(1->3)-beta-D-GlcA-(1->](n)-4)-beta-D-Xyl-(1->4)-Rib-ol-P-Rib-ol-P-3-beta-D-GalNAc-(1->3)-beta-D-GlcNAc-(1->4)-O-6-P-alpha-D-Man}-L-Thr-[protein] + 3'-phosphoadenylyl sulfate => 3-O-{O-3-S-beta-D-GlcA-(1->[3)-alpha-D-Xyl-(1->3)-beta-D-GlcA-(1->](n)-4)-beta-D-Xyl-(1->4)-Rib-ol-P-Rib-ol-P-3-beta-D-GalNAc-(1->3)-beta-D-GlcNAc-(1->4)-O-6-P-alpha-D-Man}-L-Thr-[protein] + adenosine 3',5'-bisphosphate + H(+) [RHEA:68304]
  17beta-estradiol 3-O-(beta-D-glucuronate) + 3'-phosphoadenylyl sulfate => 17beta-estradiol 3-O-(3-sulfo-beta-D-glucuronate) + adenosine 3',5'-bisphosphate + H(+) [RHEA:68696]
  17beta-estradiol 3-O-(beta-D-glucuronate) 17-sulfate + 3'-phosphoadenylyl sulfate => 17beta-estradiol 3-O-(3-sulfo-beta-D-glucuronate) 17-sulfate + adenosine 3',5'-bisphosphate + H(+) [RHEA:68660]
  17beta-estradiol 17-O-(beta-D-glucuronate) + 3'-phosphoadenylyl sulfate => 17beta-estradiol 17-O-(3-sulfo-beta-D-glucuronate) + adenosine 3',5'-bisphosphate + H(+) [RHEA:68664]
  16alpha,17beta-estriol 3-O-(beta-D-glucuronate) + 3'-phosphoadenylyl sulfate => 16alpha,17beta-estriol 3-O-(3-sulfo-beta-D-glucuronate) + adenosine 3',5'-bisphosphate + H(+) [RHEA:68668]
  16alpha,17beta-estriol 16-O-(beta-D-glucuronate) + 3'-phosphoadenylyl sulfate => 16alpha,17beta-estriol 16-O-(3-sulfo-beta-D-glucuronate) + adenosine 3',5'-bisphosphate + H(+) [RHEA:68672]
  16alpha,17beta-estriol 17-O-(beta-D-glucuronate) + 3'-phosphoadenylyl sulfate => 16alpha,17beta-estriol 17-O-(3-sulfo-beta-D-glucuronate) + adenosine 3',5'-bisphosphate + H(+) [RHEA:68700]
  estrone 3-O-(beta-D-glucuronate) + 3'-phosphoadenylyl sulfate => estrone 3-O-(3-sulfo-beta-D-glucuronate) + adenosine 3',5'-bisphosphate + H(+) [RHEA:68676]
  3alpha,20alpha-dihydroxy-5beta-pregnane 3-O-(beta-D-glucuronate) + 3'-phosphoadenylyl sulfate => 3alpha,20alpha-dihydroxy-5beta-pregnane 3-O-(3-sulfo-beta-D-glucuronate) + adenosine 3',5'-bisphosphate + H(+) [RHEA:68680]
  testosterone 17-O-(beta-D-glucuronate) + 3'-phosphoadenylyl sulfate => testosterone 17-O-(3-sulfo-beta-D-glucuronate) + adenosine 3',5'-bisphosphate + H(+) [RHEA:68684]
  3beta-androst-5-en-17-one 3-O-(beta-D-glucuronate) + 3'-phosphoadenylyl sulfate => 3beta-androst-5-en-17-one 3-O-(3-sulfo-beta-D-glucuronate) + adenosine 3',5'-bisphosphate + H(+) [RHEA:68688]
  3alpha,17alpha-dihydroxy-5beta-androstane-11-one-17beta-carboxylate 3-O-(beta-D-glucuronate) + 3'-phosphoadenylyl sulfate => 3alpha,17alpha-dihydroxy-5beta-androstane-11-one-17beta-carboxylate 3-O-(3-sulfo-beta-D-glucuronate) + adenosine 3',5'-bisphosphate + H(+) [RHEA:68692]
  3alpha-hydroxyetiocholan-17-one 3-O-(beta-D-glucuronate) + 3'-phosphoadenylyl sulfate => 3alpha-hydroxyetiocholan-17-one 3-O-(3-sulfo-beta-D-glucuronate) + adenosine 3',5'-bisphosphate + H(+) [RHEA:68704]
  Location: Golgi apparatus membrane; Single-pass type II membrane protein
  Function: Catalyzes the transfer of sulfate from 3'-phosphoadenylyl sulfate (PAPS) to position 3 of terminal glucuronic acid of both protein- and lipid-linked oligosaccharides. Participates in biosynthesis of HNK-1 carbohydrate structure 3-O-sulfo-beta-D-GlcA-(1->3)-beta-D-Gal-(1->4)-D-GlcNAc-R, a sulfated glucuronyl-lactosaminyl residue carried by many neural recognition molecules, which is involved in cell interactions during ontogenetic development and in synaptic plasticity in the adult. May be indirectly involved in synapse plasticity of the hippocampus, via its role in HNK-1 biosynthesis. Sulfates terminal glucuronyl residue of the laminin globular (LG)-domain binding epitope on DAG1/alpha-dystroglycan and prevents further polymerization by LARGE1 glycosyltransferase. Likely defines the chain length of LG epitope, conferring binding specificity to extracellular matrix components. Plays a role in down-regulating the steroid hormones. Sulfates glucuronidated estrogens and androgens with an impact in hormone cycle and fertility. Has a preference for glucuronyl moiety at the 3-hydroxyl group of a sterol ring rather than the 17-hydroxyl group, showing high catalytic efficiency for 17beta-estradiol 3-O-(beta-D-glucuronate) and dehydroepiandrosterone 3-O-(beta-D-glucuronate) hormones.
  Evidence for the pathway: by similarity
